Organism: Saccharomyces cerevisiae S288C
Source: YMDB

Proteins
Gamma-glutamyltransferase (ECM38, YLR299W, Q05902); Glutamate decarboxylase (GAD1, YMR250W, Q04792)

Metabolites
L-Cysteine; Acetic acid; Sulfite; Oxoglutaric acid; L-Alanine; Pyruvic acid; L-Glutamic acid; Acetyl-CoA; taurocholic acid; aminoacetaldehyde; Taurine; acetate; pyruvate

Pathway: Taurine and hypotaurine metabolism